Organism: Arabidopsis thaliana
Source: PlantGSEA

Genes (11):
- GRP19 (glycine-rich protein 19)
- OLEO1 (oleosin 1)
- GRP20 (glycine-rich protein 20)
- AT1G48990 (Oleosin family protein)
- AT3G18570 (Oleosin family protein)
- AT2G25890 (Oleosin family protein)
- AT5G61610 (Oleosin family protein)
- AT3G01570 (Oleosin family protein)
- OLEO3 (oleosin3)
- OLEO2 (oleosin 2)
- OLEO4 (oleosin 4)

Set: LIPID_METABOLISM_GENE_FAMILIES_OLEOSIN-LIKE_PROTEIN_FAMILY
Lipid Metabolism Gene Families ,Oleosin-like protein family
Collection: other
